Regulon: NikR regulon
Species: Desulfomicrobium baculatum DSM 4028
Database: RegPrecise 3
Biological process: Nickel homeostasis
Effector: Nickel ion, (Ni2+)
Regulator family: NikR
Regulator locus tag: Dbac_3231
Regulog: NikR - Desulfovibrionales
Regulator type: Transcription factor
Regulation mode: repressor
Size: 2 genes in 1 operons
Method: comparative genomics reconstruction; positions are relative to the first gene's start codon

Regulated operons:
- hysB-hysA. Site: GTGTTAT-(13)-GTAACAT at -216 (score 6.3). Genes: hysB (Dbac_1970): [Ni/Fe] hydrogenase, group 1, small subunit; hysA (Dbac_1969): [Ni/Fe] hydrogenase, group 1, large subunit; selenocysteine-containing.
